A human signalling or metabolic network element (an asterisk marks a variant)

## Definition
(PDL1,PDL2) -> PDCD1 -> SHP1/2 -| PI3Kdelta

## Steps
1. (PDL1,PDL2) (CD274, PDCD1LG2) activates PDCD1.
2. PDCD1 activates SHP1/2 (PTPN6, PTPN11).
3. SHP1/2 inhibits PI3Kdelta (PIK3CD+(PIK3R1, PIK3R2, PIK3R3)).

## Genes
* CD274; CD274 molecule (GeneID 29126)
* PDCD1LG2; programmed cell death 1 ligand 2 (GeneID 80380)
* PDCD1; programmed cell death 1 (GeneID 5133)
* PTPN6; protein tyrosine phosphatase non-receptor type 6 (GeneID 5777)
* PTPN11; protein tyrosine phosphatase non-receptor type 11 (GeneID 5781)
* PIK3CD; phosphatidylinositol-4,5-bisphosphate 3-kinase catalytic subunit delta (GeneID 5293)
* PIK3R1; phosphoinositide-3-kinase regulatory subunit 1 (GeneID 5295)
* PIK3R2; phosphoinositide-3-kinase regulatory subunit 2 (GeneID 5296)
* PIK3R3; phosphoinositide-3-kinase regulatory subunit 3 (GeneID 8503)

Name of this network: PDL/PD1-SHP-PI3K signaling pathway
KEGG network element N01165, Homo sapiens
Type: Reference

## Network maps
* TCR/BCR signaling (nt06537)

## Pathways
* T cell receptor signaling pathway (hsa04660)

## References
* Sharpe AH and Pauken KE. The diverse functions of the PD1 inhibitory pathway. Nat Rev Immunol 18:153-167 (2018) doi:10.1038/nri.2017.108
* Buchanan CM et al. For Better or Worse: The Potential for Dose Limiting the On-Target Toxicity of PI 3-Kinase Inhibitors. Biomolecules 9:402 (2019) doi:10.3390/biom9090402
* McBride MA et al. Immune Checkpoints: Novel Therapeutic Targets to Attenuate Sepsis-Induced Immunosuppression. Front Immunol 11:624272 (2020) doi:10.3389/fimmu.2020.624272
* Chinai JM et al. New immunotherapies targeting the PD-1 pathway. Trends Pharmacol Sci 36:587-95 (2015) doi:10.1016/j.tips.2015.06.005
